F2RL2: innate immunity interactions
Curated in InnateDB. Organism: Homo sapiens.

PLCG1 interacts with F2RL2 (physical association). peptide array, PMID 17474147